Protein complexes predicted from mass spectrometry experiments, hu.MAP 3.0, confidence level 3 of 6 (1 is the highest)
Organism: Homo sapiens

Complex 08761.1: GBP1, GBP5
Complex 08762.1: AKR1C3, AKR1D1, AKR1C1
Complex 08763.1: MAS1, VMP1
Complex 08764.1: XPO1, XPOT, ARL1, MSH6, SLC25A1, TRIP13, TTC27
Complex 08765.1: ETV3, HELZ, WDR90, CELA1
Complex 08766.1: TRAFD1, TBX3, GET3, UBL4A, DNAJB2, BAG6, APOL2
Complex 08767.1: MYLIP, IVNS1ABP
Complex 08768.1: CTC1, PRICKLE4
Complex 08769.1: SAP18, NKTR, RNPS1, RSBN1L, SETD2, NFKBIL1, GPATCH8, ACIN1
Complex 08770.1: GLCCI1, SECISBP2L, SACK1D
Complex 08771.1: PLA2G15, PLBD2, POFUT1, FBXO6
Complex 08772.1: RARG, RXRB, NR1H3, NR1H4
Complex 08773.1: RAB19, RAB33A
Complex 08774.1: IFNA2, IFNA7, IFNA6, IFNA4, ISG15, UBA7
Complex 08775.1: CAAP1, THRAP3
Complex 08776.1: SETD1A, KDM6A, TADA2A, TADA3, MDK, ATN1, WDR5, DR1, KMT2A, NCOA6, RBBP5, ZZZ3, KMT2C, BOD1L1, KAT2A, KAT2B, BOD1, DPY30, KAT14, MBIP, CXXC1, RERE, ASH2L, YEATS2, SETD1B, HCFC2
Complex 08777.1: TRIM23, REPIN1
Complex 08778.1: HBE1, MACROD1
Complex 08779.1: ZNF813, ZNF224, LRP1B
Complex 08780.1: CSNK1E, FAM110C
Complex 08781.1: KCNA6, KCNA3, VAT1
Complex 08782.1: MARK2, PABIR2
Complex 08783.1: PITPNM1, OSBP, SLC22A15, OSBP2, PITPNM3, OSBPL6, VAPA
Complex 08784.1: RFPL4A, FAM90A26, BRD4, BRD3, RFPL4B, FAM90A1, KDM5B
Complex 08785.1: NEMP2, PLPP1, TSPAN12, CHRNA4, LMBR1L, GPR137, FICD, TMEM117, GPR27
Complex 08786.1: ZNF593, MAGEB4, RNASEH1, CLPX, HOXA9, C1QBP, LBR, ZNF638, RBM26, RNF220, BNC2, RBM23, CMAS, CACTIN, MBD6, ZFP91, BAG1, LSM14B, YY1AP1, SP140L, RBM27, SS18L2, POLDIP2, CHCHD2
Complex 08787.1: HTRA2, HBP1, SKI, CRIPTO, YPEL5, RANBP10, MAEA, ARMC8, GID4, RANBP9, GDF15, WDR26, RMND5A, SPON1, GID8, MKLN1, PRG3, INSL6
Complex 08788.1: IFRD1, GPR17
Complex 08789.1: SYNGR3, ARMC6
Complex 08790.1: CSRP2, PKDCC, ZNF100, GTF3C2, NEUROG2, SPHK2, NEUROG3
Complex 08791.1: MEIS1, MEIS2, MAB21L1, FAM222A, MEIS3, PBX4
Complex 08792.1: KCNC3, TNS1
Complex 08793.1: ASGR2, MFSD8
Complex 08794.1: GABRA3, TTC17
Complex 08795.1: UBXN1, VWA2, MARCHF7
Complex 08796.1: F2, PLG, CFB, C5, APOC3, APCS, RBP4, TTR, C4BPA, SERPINA6, SAA2, ITIH1, SAA4, ITIH4, UBE2U
Complex 08797.1: STX1A, FAM9C, TRIM5
Complex 08798.1: CHAD, PODN, CNPY4
Complex 08799.1: RTN2, ARL6IP5, RTN1, REEP6, RTN4
Complex 08800.1: TERT, TNRC18, KDM1A, SIN3B, ZNF217, SAP30, PDGFRB, ARID4A, KDM5A, FOXK1, FOXK2, HDAC1, ZMYM3, GSE1, RBBP7, ARID4B, BRMS1L, PWWP2B, MIDEAS, EMSY, TGIF2LX, CCDC71, RCOR2, GATAD1, RREB1, HDAC2, PHF21A, PWWP2A, TRERF1, PHF12, SIN3A, ZSCAN5A, TGIF2, SAP130, DNTTIP1, ING2, SUDS3, SAP30L, BRMS1, SINHCAF, HMG20B, BAHCC1, RCOR3, RERE, ZMYM2, ING1, RCOR1, CASP8AP2
